DNMT1-G9a-PCNA complex

Organism: Homo sapiens

Subunits
DNA (cytosine-5)-methyltransferase 1 (DNMT1, UniProt P26358), EC 2.1.1.37. Methylates CpG residues. Preferentially methylates hemimethylated DNA. Associates with DNA replication sites in S phase maintaining the methylation pattern in the newly synthesized strand, that is essential for epigenetic inheritance. Associates with chromatin during G2 and M phases to maintain DNA methylation independently of replication. It is responsible for maintaining methylation patterns established in development. DNA methylation is coordinated with methylation of histones. Mediates transcriptional repression by direct binding to HDAC2. In association with DNMT3B and via the recruitment of CTCFL/BORIS, involved in activation of BAG1 gene expression by modulating dimethylation of promoter histone H3 at H3K4 and H3K9.
Histone-lysine N-methyltransferase EHMT2 (EHMT2, UniProt Q96KQ7), EC 2.1.1.-; 2.1.1.43. Histone methyltransferase that specifically mono- and dimethylates 'Lys-9' of histone H3 (H3K9me1 and H3K9me2, respectively) in euchromatin. H3K9me represents a specific tag for epigenetic transcriptional repression by recruiting HP1 proteins to methylated histones. Also mediates monomethylation of 'Lys-56' of histone H3 (H3K56me1) in G1 phase, leading to promote interaction between histone H3 and PCNA and regulating DNA replication. Also weakly methylates 'Lys-27' of histone H3 (H3K27me). Also required for DNA methylation, the histone methyltransferase activity is not required for DNA methylation, suggesting that these 2 activities function independently. Probably targeted to histone H3 by different DNA-binding proteins like E2F6, MGA, MAX and/or DP1. May also methylate histone H1. In addition to the histone methyltransferase activity, also methylates non-histone proteins: mediates dimethylation of 'Lys-373' of p53/TP53. Also methylates CDYL, WIZ, ACIN1, DNMT1, HDAC1, ERCC6, KLF12 and itself.
Proliferating cell nuclear antigen (PCNA, UniProt P12004)